Reaction: (6S)-5,6,7,8-tetrahydrofolate + 6 ATP + 6 L-glutamate + 6 H2O = THF-hexaglutamate + 6 ADP + 6 phosphate
Not balanced or not checked.
Compounds:
- (6S)-5,6,7,8-tetrahydrofolate (MNXM1103936; chebi:57453), C19H21N7O6, charge -2, SMILES NC1=NC2=C(N[C@@H](CNC3=CC=C(C(=O)N[C@@H](CCC(=O)[O-])C(=O)[O-])C=C3)CN2)C(=O)N1
- ATP (MNXM3; chebi:30616), C10H12N5O13P3, charge -4, SMILES NC1=NC=NC2=C1N=CN2[C@@H]1O[C@H](COP(=O)([O-])OP(=O)([O-])OP(=O)([O-])[O-])[C@@H](O)[C@H]1O
- L-glutamate (MNXM741173; chebi:29985), C5H8NO4, charge -1, SMILES [NH3+][C@@H](CCC(=O)[O-])C(=O)[O-]
- H2O (WATER; mnx:WATER), H2O, charge 0, SMILES [H]O[H]
- THF-hexaglutamate (MNXM165176; biggM:HC02129)
- ADP (MNXM40333; chebi:456216), C10H12N5O10P2, charge -3, SMILES NC1=NC=NC2=C1N=CN2[C@@H]1O[C@H](COP(=O)([O-])OP(=O)([O-])[O-])[C@@H](O)[C@H]1O
- phosphate (MNXM9; chebi:43474), HO4P, charge -2, SMILES [H]OP(=O)([O-])[O-]

The same reaction in each source database:
- BiGG: 6 ADP C10H12N5O10P2 + 6 Phosphate + THF-hexaglutamate = 6 ATP C10H12N5O13P3 + 6 L-Glutamate + 6 H2O H2O + 5,6,7,8-Tetrahydrofolate

Names: Folylpolyglutamyl synthetase; tetrahydrofolate synthase
EC numbers: 6.3.2.17 (tetrahydrofolate synthase)
Source identifiers: BiGG r1382
MetaNetX MNXR105464
